Dual specificity protein kinase CLK4 (gene CLK4, UniProt Q9HAZ1, HMDBP01165, locus 5q35); also called CDC-like kinase 4

Organism: Homo sapiens
Type: enzyme
EC: 2.7.12.1
Location: Nucleus
General function: Involved in protein kinase activity
Specific function: Phosphorylates serine- and arginine-rich (SR) proteins of the spliceosomal complex may be a constituent of a network of regulatory mechanisms that enable SR proteins to control RNA splicing. Phosphorylates serines, threonines and tyrosines. Required for the regulation of alternative splicing of MAPT/TAU
Domains: Pkinase (PF00069)

Associated metabolites
Adenosine triphosphate; ADP

Gene Ontology
Function: protein kinase activity; protein serine/threonine kinase activity; binding; catalytic activity; transferase activity; transferase activity, transferring phosphorus-containing groups; kinase activity; nucleoside binding; purine nucleoside binding; adenyl nucleotide binding; adenyl ribonucleotide binding; atp binding
Process: protein amino acid phosphorylation; metabolic process; phosphorylation; phosphate metabolic process; phosphorus metabolic process; cellular metabolic process

References
PMID 18669648, PMID 18691976, PMID 19369195, PMID 17081983, PMID 17344846, PMID 11170754, PMID 12824502, PMID 12705895